PARD6 (par-6 partitioning defective 6 homologs)
Signalling relations curated in SPIKE. Organism: Homo sapiens.

Family with members: PARD6B, PARD6G, PARD6A
Member of: DDR1-PAR6 (complex)
Interacts with: PLC-beta (IP) [PMID 15782111]